Kinetic measurements of one enzymatic reaction
Candida tenuis: aldehyde reductase (EC 1.1.1.21).
  - forward direction; rate law Michaelis-Menten; recombinant; pH 7, 25 °C; concentration(unknown compound) 2e-08 M, Km(3-Chlorobenzaldehyde) 0.0035 ± 0.0003 M, kcat/Km(3-Chlorobenzaldehyde) 3957 M^-1 s^-1, kcat 13.9 ± 0.6 s^-1, concentration(3-Chlorobenzaldehyde) 0.0007 to 0.0175 M, concentration(NADH) 0.0002 M

Reaction: NADH + H+ + 3-Chlorobenzaldehyde <-> NAD+ + 3-Chlorobenzyl alcohol (SABIO-RK)